Pathway figure: Association and mechanism of garlic consumption with gastrointestinal cancer risk: A systematic review and meta-analysis
Paper: Association and mechanism of garlic consumption with gastrointestinal cancer risk: A systematic review and meta-analysis. Yangyang Wang, et al. Oncol Lett. 2022 Apr;23(4):125. PMC8867184, F8

Caption: Potential molecular mechanisms of the anticancer effects of garlic. (A) DADS, DATS, SAMC and allicin can all promote the release of cytochrome c from mitochondria, thereby activating the caspase family proteins, such as caspase 3 and caspase 9, and inducing apoptosis; DADS, DATS and SAMC can activate the p53 pathway, resulting in decreased expression of Bcl-2 and increased expression of Bax. SAMC and DATS significantly activated the three pathways of MAPKs, including ERK, JNK and p38. In addition, the Wnt/β-catenin pathway plays a key role in the occurrence and development of tumors, DATS can significantly upregulate the level of GSK3β, thereby increasing the digestion of β-catenin, indicating that DATS can inhibit the Wnt/β-catenin pathway. DATS can also increase ROS production and activate the AMPK pathway. Allicin can reduce phosphorylated STAT3, thereby inhibiting the STAT3 pathway, and allicin can also activates Nrf2 and induces its translocation to the nucleus. Moreover, DADS can inhibit MMP-2 and MMP-9. (B) DADS and DATS can activate the P53/P21 pathway, and DADS can also inhibit the expression of cyclin B1, cdc2, and cdc25c proteins, leading to G2/M phase arrest of tumor cells. SAMC and DADS can affect the polymerization of tubulin and thus affect the function of the spindle, leading to mitotic arrest. Finally, allicin induces cell cycle arrest in the S phase. DADS, diallyl disulfide; DATS, diallyl trisulfide; SAMC, S-allylmercaptocysteine; GSK3β, glycogen synthase kinase 3 β; ROS, reactive oxygen species; STAT3, signal transducer and activator of transcription 3; MMP, matrix metalloproteinase.
